Compound: Methylenedioxypyrovalerone
KEGG compound C22808
Also called: MDPV; 1-(3,4-Methylenedioxyphenyl)-2-(pyrrolidin-1-yl)pentan-1-one

Properties:
  Formula: C16H21NO3
  Exact mass: 275.1521
  Mol weight: 275.34

Classification:
  Narcotics and psychotropics in Japan [br08308.html] > Narcotics by Cabinet Order Article 1 (163 substances)

Cross-references:
  CAS: 687603-66-3
  PubChem: 497620163
